Pathway figure: Simplified scheme showing the critical role of Class IA PI3Ks in multiple cellular functions
Paper: p110δ PI3 kinase pathway: emerging roles in cancer. Niki Tzenaki, et al. Front Oncol. 2013;3:40. PMC3585436, F2
Automatic matches of the figure's words to Homo sapiens gene names (unchecked): PDK1, PTEN, RHEB, GSK3B, BAD, TSC2, TSC1

Caption: Simplified scheme showing the critical role of Class IA PI3Ks in multiple cellular functions. Upon PI3Ks activation, PI(3,4,5)P3 is produced and recruits Akt at the cell membrane where it becomes phosphorylated at The308 by PDK1 and at Ser473 by mTORC2. Fully activated Akt phosphorylates a variety of effector molecules including the TSC1/2, BAD, FOXO, GSK-3β, and p27 which then control cell growth, metabolism, survival, cell cycle, or migration. PI(3,4,5)P3 also activates GEFs or GAPs which then regulate the activity of small GTPases controlling cell motility. The PI(3,4,5)P3 levels produced by PI3Ks are regulated by the PTEN phosphatase which counteracts the PI3K reaction by dephosphorylating the 3-position of the inositol ring of PI(3,4,5)P3 yielding back PI(4,5)P2.
